Organism: Arabidopsis thaliana
EC: 2.7.4.2

Reactions catalysed:
Mevalonic acid-5P + Adenosine triphosphate => (R)-Mevalonic acid-5-pyrophosphate + Adenosine diphosphate

Enzyme or complex: Phosphomevalonate kinase, peroxisomal (PMK, UniProt Q9C6T1)